Exchange and demand reactions in Thermotoga sp. RQ7
Subsystem of Gautam2020-Metabolic network of Thermotoga sp. Strain RQ7 (BioModels BIOMD0000001092), a genome-scale metabolic model of Thermotoga sp. RQ7. It holds 113 reactions.

Boundary reactions, cytosol, leaves the system: Biomass; Indole; Glycolaldehyde; 5-Methylthioadenosine; 4-Hydroxy-benzyl alcohol; Di-myo-inositol 1,1' phosphate; S-Ribosyl-L-homocysteine; S-Adenosyl-4-methylthio-2-oxobutanoate; Biotinyl 5 AMP.

Boundary reactions, extracellular space, both ways: D_Glucose; L-Cysteine; Ammonium; Potassium; Iron (Fe3+); Magnesium; Chloride; Calcium; Sodium; Copper; Manganese; Molybdate; Zinc; Cobalt; Sulfate; H2O; Phosphate; H.

Boundary reactions, extracellular space, leaves the system: L-Alanine; L-Aspartate; L-Serine; L-Glutamate; L-Tryptophan; Glycine; L-Phenylalanine; L-Arginine; L-Threonine; L-Tyrosine; L-Valine; L-Leucine; L-Proline; L-Histidine; L-Lysine; L-Methionine; L-Isoleucine; Hydrogen sulfide; Uracil; L-Lactate; Spermidine; Putrescine; Acetate; CO2; H2 exchange; Amylose (n=300 repeat units, alpha-1,4-glc); L-Arabinose; Cellulose (n=4 repeating units); celluose (n=500 repeating units, beta-1,4 glc); Cellulose (n=6 repeating units); Cellobiose; Cytosine; D-Fructose; D-Galactose; galactomannan(n=4 repeat units mannose, alpha-1,4 man); galactomannan(n=6 repeat units mannose, alpha-1,4 man); galactomannan (n=600 repeat units mannose, alpha-1,4 man); glucomannan (n=4 repeat units, glc beta-1,4 man); glucomannan (n=6 repeat units, glc beta-1,4 man); glucomannan (n=600 repeat units, glc beta-1,4 man); beta-1,3/1,4-glucan (Barley, n=1500, Glc beta1->3,4 Glc); beta-1,3/1,4-glucan (Barley, n=4, Glc beta1->3,4 Glc); beta-1,3/1,4-glucan (Barley, n=6, Glc beta1->3,4 Glc); Glycerol; Glycerol 3-phosphate; Glycogen (n=1500 repeat units) (glc alpha 1,4/6 glc); Lactose; Laminaribiose; Laminarin (n=30 repeat units, beta -1,3 glc); Maltose; Maltotriose; Maltotetraose; D-Mannose; Mannobiose (beta-1,4); mannotriose (beta-1,4); mannotetraose; Melibiose; Oxalate; Pullulan (n=1200 repeat units, alpha-1,4 and alph-1,6 bounds); Raffinose; L-Rhamnose; starch n=1200 repeat units (300 repeat units amylose, 900 repeat units amylopectin, corresponds to potato starch); Sucrose; Trehalose; Xanthine; Xanthosine; D-Xylose; Xylotriose; Xylan (12 backbone units, 3 glcur side chain); Xylan (4 backbone units, 1 glcur side chain); Xylan (8 backbone units, 2 glcur side chain); Xylobiose; Bicarbonate; Elemental sulfur; thiosulfate; D-Ribose; Glycogen; Formate; Pyruvate; Propionate (n-C3:0); Ethanol; Methanol; D-Glutamate.

Boundary reactions, extracellular space, closed by default: L-Glutamine; L-Asparagine.

Boundary reactions, extracellular space, enters the system: Fe2+.